Reaction: PMF (MNXM01) [side 1] + L-homoserine (MNXM353) [side 1] = PMF (MNXM01) [side 2] + L-homoserine (MNXM353) [side 2]
Mass and charge balanced. Transport between compartments.
Compounds:
- PMF (MNXM01; mnx:PMF), H, charge 1, SMILES [H+]
- L-homoserine (MNXM353; chebi:57476), C4H9NO3, charge 0, SMILES [NH3+][C@@H](CCO)C(=O)[O-]

The same reaction in each source database:
- BiGG: H+ [cytosol] + L-Homoserine [cytosol] = H+ [periplasm] + L-Homoserine [periplasm]
- ModelSEED: H+ [outside] + L-Homoserine [outside] = H+ [inside] + L-Homoserine [inside]

Names: L homoserine via proton symport; TRANS-RXNBWI-115359.ce; L-Homoserine transport in via proton symport

Source identifiers: BiGG HOMtpp, ModelSEED rxn05684
MetaNetX MNXR134979
